MNXR185326: vanillin dehydrogenase

Reaction: 3,4-dihydroxybenzoate + NAD(P)H = NAD(P) + 3,4-dihydroxybenzaldehyde + H2O
Not balanced or not checked.
Compounds:
- 3,4-dihydroxybenzoate (MNXM1137687; chebi:36241), C7H5O4, charge -1, SMILES O=C([O-])C1=CC(O)=C(O)C=C1
- NAD(P)H (MNXM162231; metacycM:NADH-P-OR-NOP), C21H26N7O14P2*, charge -2, SMILES [*]O[C@@H]1[C@H](O)[C@@H](COP(=O)([O-])OP(=O)([O-])OC[C@H]2O[C@@H](N3C=CCC(C(N)=O)=C3)[C@H](O)[C@@H]2O)O[C@H]1N1C=NC2=C1N=CN=C2N
- NAD(P) (MNXM137; metacycM:NAD-P-OR-NOP), C21H25N7O14P2*, charge -1, SMILES [*]O[C@@H]1[C@H](O)[C@@H](COP(=O)([O-])OP(=O)([O-])OC[C@H]2O[C@@H]([N+]3=CC=CC(C(N)=O)=C3)[C@H](O)[C@@H]2O)O[C@H]1N1C=NC2=C(N)N=CN=C21
- 3,4-dihydroxybenzaldehyde (MNXM2779; chebi:50205), C7H6O3, charge 0, SMILES O=CC1=CC=C(O)C(O)=C1
- H2O (WATER; mnx:WATER), H2O, charge 0, SMILES [H]O[H]
EC numbers: 1.2.1.67 (vanillin dehydrogenase)

The same reaction in each source database:
- MetaCyc RXN-19745: 3,4-dihydroxybenzaldehyde + NAD(P)+ + H2O => protocatechuate + NAD(P)H + 2 H+
- ModelSEED rxn43715: H2O + Protocatechualdehyde + NAD-P-OR-NOP = 2 H+ + Protocatechuate + NADH-P-OR-NOP
